MNXR201272: reaction in the MetaNetX namespace

Reaction: octan-1-ol + O2 = octanal + H2O2
Mass and charge balanced.

The same reaction in each source database:
- Rhea 69492: octan-1-ol + O2 = octanal + H2O2
